Hepatic Fibrosis, Congenital
Organism: Homo sapiens
Source: DisGeNet, disease

Members (2):
- IFNL3, PKHD1